terephthalate degradation

Organisms with evidence: Comamonas testosteroni, Comamonas sp. E6
Source: MetaCyc
The source copy stores no step order; order and directions below are inferred from shared metabolites.

Steps:
1. terephthalate + oxygen + NADH + H+ => (1R,6S)-dihydroxycyclohexa-2,4-diene-1,4-dicarboxylate + NAD+ (EC 1.14.12.15; 1.14.12.15-RXN)
   enzyme: terephthalate 1,2-dioxygenase [Comamonas testosteroni], encoded by tphA3 (Q5D0X5) + tphA2 (Q5D0X6) + tphA1 (Q5D0X3); cofactors: a [2Fe-2S] iron-sulfur cluster; activated by Fe2+ (allosteric)
2. (1R,6S)-dihydroxycyclohexa-2,4-diene-1,4-dicarboxylate + NAD+ => protocatechuate + CO2 + NADH (EC 1.3.1.53; 1.3.1.53-RXN)
   enzyme: 1,2-dihydroxy-3,5-cyclohexadiene-1,4-dicarboxylate dehydrogenase [Comamonas sp. E6], encoded by tphBII (Q3C1D3)

Genes (4): tphA3, tphA2, tphA1, tphBII

Identifier: PWY-7795
Pathway class: Aromatic Compound Degradation
Expected taxonomic range: Bacteria
